Pathway figure: Tracers for assessing cardiac energy metabolism 18F-FDG is a glucose analog in which the oxygen in position C-2 is replaced with 18F
Paper: Radiopharmaceutical tracers for cardiac imaging. Osamu Manabe, et al. J Nucl Cardiol. 2018;25(4):1204-1236. PMC6133155, F6
Possible Homo sapiens genes, matched automatically to the figure's text: SLC2A1, CD36, FAT1, CA1, CA2, ATP8A2

Caption: Tracers for assessing cardiac energy metabolism 18F-FDG is a glucose analog in which the oxygen in position C-2 is replaced with 18F. 18F-FDG is actively transported into the cell mediated by GLUT in the same way as glucose. Once inside the cell, glucose and 18F-FDG are phosphorylated by hexokinase. Phosphorylated glucose (G-6-P) continues along the glycolytic pathway for energy production. However, 18F-FDG-6-phosphate cannot enter glycolysis and is trapped intracellularly in a condition known as “metabolic trapping.” GLUT, glucose transporter; G-6-P, glucose-6-phosphate; FDG, 18F-fluorodeoxyglucose; FDG-6-P, 18F-FDG-6-phosphate
